# Iridodial <=> Iridotrial
KEGG reaction R05089

Equation
Iridodial <=> Iridotrial

Compounds
  Iridodial (C06069, C10H16O2)
  Iridotrial (C06070, C10H14O3)

Substrate-product pairs
  Iridodial / Iridotrial (RC01986)

Comment
  oxidoreduction
  incomplete reaction
